Organism: Escherichia coli (strain B / BL21-DE3)

Member: 3-deoxy-D-manno-octulosonate 8-phosphate phosphatase KdsC, gene kdsC (ECBD_0544), UniProt A0A140N5J7, EC 3.1.3.45
  3-deoxy-alpha-D-manno-2-octulosonate-8-phosphate + H2O = 3-deoxy-alpha-D-manno-oct-2-ulosonate + phosphate [RHEA:11500] PMID:12639950
  Cofactors: Mg(2+), Co(2+)
  Regulation: Inhibited by calcium, cadmium, mercury, and copper ions.
  Function: Catalyzes the hydrolysis of 3-deoxy-D-manno-octulosonate 8-phosphate (KDO 8-P) to 3-deoxy-D-manno-octulosonate (KDO) and inorganic phosphate.
  Evidence for the pathway: curator inference (PMID:12639950)

Pathway: lipopolysaccharide biosynthesis (bacterial outer membrane biogenesis) in Escherichia coli (strain B / BL21-DE3).
